A compound

[Properties]
* Formula: C7H8N4O2
* Exact mass: 180.0647
* Mol weight: 180.16

[Reactions]
* S-Adenosyl-L-methionine + 7-Methylxanthine <=> S-Adenosyl-L-homocysteine + this compound (R07919, EC 2.1.1.159, 2.1.1.160)
* S-Adenosyl-L-methionine + this compound <=> S-Adenosyl-L-homocysteine + Caffeine (R07920, EC 2.1.1.160)
* Caffeine + NADH + H+ + Oxygen <=> this compound + NAD+ + Formaldehyde + H2O (R07955, EC 1.14.13.178)
* Caffeine + NADPH + H+ + Oxygen <=> this compound + NADP+ + Formaldehyde + H2O (R07956, EC 1.14.13.178)
* this compound + NADH + H+ + Oxygen <=> 7-Methylxanthine + NAD+ + Formaldehyde + H2O (R07961, EC 1.14.13.179)
* this compound + NADPH + H+ + Oxygen <=> 7-Methylxanthine + NADP+ + Formaldehyde + H2O (R07962, EC 1.14.13.179)
* this compound + NADH + H+ + Oxygen <=> 3-Methylxanthine + NAD+ + Formaldehyde + H2O (R07963, EC 1.13.12.-)
* this compound + NADPH + H+ + Oxygen <=> 3-Methylxanthine + NADP+ + Formaldehyde + H2O (R07964, EC 1.13.12.-)
* this compound + H2O + Oxygen <=> 3,7-Dimethyluric acid + Hydrogen peroxide (R07978, EC 1.17.3.2)

[Pathways]
* Caffeine metabolism (map00232)
* Biosynthesis of plant secondary metabolites (map01060)
* Biosynthesis of alkaloids derived from histidine and purine (map01065)
* Metabolic pathways (map01100)
* Biosynthesis of secondary metabolites (map01110)
* Microbial metabolism in diverse environments (map01120)

[Modules]
* Caffeine degradation, caffeine => xanthine (M00915)

[Classification]
* Phytochemical compounds > Alkaloids > Others > Purine alkaloids
* Anatomical Therapeutic Chemical (ATC) classification > C CARDIOVASCULAR SYSTEM > C03 DIURETICS > C03B LOW-CEILING DIURETICS, EXCL. THIAZIDES > C03BD Xanthine derivatives > C03BD01 this compound
* Anatomical Therapeutic Chemical (ATC) classification > R RESPIRATORY SYSTEM > R03 DRUGS FOR OBSTRUCTIVE AIRWAY DISEASES > R03D OTHER SYSTEMIC DRUGS FOR OBSTRUCTIVE AIRWAY DISEASES > R03DA Xanthines > R03DA07 this compound
* Risk category of Japanese OTC drugs > Second-class OTC drugs > Inorganic and organic chemicals > this compound
* Drug groups > Respiratory system agent > DG01616  Xanthine derivative > DG01609  Xanthine-type bronchodilator

This compound is Theobromine.
KEGG compound C07480
Also called: 3,7-Dimethylxanthine

[Comment]
* ATC code: C03BD01 R03DA07
* Drug group: DG01609

[Cross-references]
* CAS: 83-67-0
* PubChem: 9683
* KNApSAcK: C00001509
* PDB-CCD: 37T[PDBj]
* NIKKAJI: J3.874A
